The Pore-forming Corona Viral Orf8a (Sars8a) Family (TC 1.C.99)

Transporter Classification Database family. Class 1: Channels/Pores; subclass 1.C: Pore-Forming Toxins (Proteins and Peptides).

The mechanisms and functions of viral channel proteins have been reviewed by Fischer and Hsu (2011) and Fischer et al. (2012). ORF8a protein is 39 residues long and contains a single transmembrane domain. The protein has been synthesized using solid phase peptide synthesis and reconstituted into artificial lipid bilayers (Chen et al., 2011). It forms cation-selective ion channels with a main conductance level of 8.9±0.8pS at elevated temperature (38.5°C). Computational modeling studies including multi nanosecond molecular dynamics simulations in a hydrated POPC lipid bilayer are done with a 22 amino acid transmembrane helix to predict a putative homooligomeric helical bundle model. A structural model of a pentameric bundle was proposed by Chen et al. (2011) with cysteines, serines and threonines facing the pore. The following Corina viral proteins have been considered to be viroporins, The (1) E protein, (2) ORF7b (TC# 1.A.127), (3) ORF10 (TC# 1.A.128), (4) Orf3a (TC# 1.A.57) and (5) ORF8a (TC# 1.C.99), but some researchers have questioned some of these conclusions (Harrison et al. 2022).

As noted above, permeability results from the assembly of helical bundles. Computational models of a pentameric assembly of 8a peptides were generated using the first 22 amino acids which include the single TMS. Low energy structures reveal a hydrophilic pore mantled by residues Thr-8, and -18, Ser-11, Cys-13, and Arg-22. Potential of mean force profiles for Na+ , K+ , Cl- and Ca2+ along the pore were calculated, leading to prediction of weak cation selectivity in agreement with the experimental results (Hsu et al. 2015). 3-D structures of short homologues are available (1XAK_A of 83 aas and 1 TMS, and 1Y04_A of 87 aas and 1 TMS). Members of subfamilies 1.C.99.1 and 1.C.99.2 are similar in their first 38 aas which encompasses the first (N-terminal) TMS.

Loss of olfaction, or anosmia, caused by viral infections such as SARS-CoV-2 has been reviewed, discussing the integration of different components of the olfactory epithelium to serve as a structural and functional unit, and it explores how they are affected during viral infections, leading to the development of olfactory dysfunction (Al-Saigh et al. 2024). The review mainly focused on the role of receptors mediating the disruption of olfactory signal transduction pathways such as angiotensin converting enzyme 2 (ACE2), transmembrane protease serine type 2 (TMPRSS2), neuropilin 1 (NRP1), basigin (CD147), olfactory, transient receptor potential vanilloid 1 (TRPV1), purinergic, and interferon gamma receptors. Furthermore, the compromised function of the epithelial sodium channel (ENaC) induced by SARS-CoV-2 infection and its contribution to olfactory dysfunction are also discussed.